NECTIN1 (poliovirus receptor-related 1 (herpesvirus entry mediator C))
Signalling relations curated in SPIKE. Organism: Homo sapiens.

- Member of: NECTINs (family)
- Interacts with: NECTIN1 [PMID 12011057]; NECTIN1 [PMID 12011057]; NECTIN3 [PMID 12011057]; PRNP (IP) [PMID 16713569]; AFDN [PMID 10225955]; NECTIN4 [PMID 12011057]